Reaction: N6-furfuryladenosine 5'-phosphate + diphosphate = 5-phospho-alpha-D-ribose 1-diphosphate + kinetin
Not balanced or not checked.

The same reaction in each source database:
- SABIO-RK: 5-Phospho-alpha-D-ribose 1-diphosphate + Kinetin = Diphosphate + N6-furfuryladenosine 5'-phosphate

Names: adenine phosphoribosyltransferase
EC numbers: 2.4.2.7 (adenine phosphoribosyltransferase)
Source identifiers: SABIO-RK 14138
MetaNetX MNXR172043
